2-Hexaprenyl-6-methoxyphenol (cpd03439) in ModelSEED biochemistry

formula C37H56O2, charge 0, mass 532.0; SMILES COc1cccc(C/C=C(\C)CC/C=C(\C)CC/C=C(\C)CC/C=C(\C)CC/C=C(\C)CCC=C(C)C)c1O; InChIKey WVPRAWNIVDFQBO-DUBIXASGSA-N

Synonyms: 2-all trans-hexaprenyl-6-methoxyphenol; 2-[(2E,6E,10E,14E,18E)-3,7,11,15,19,23-hexamethyltetracosa-2,6,10,14,18,22-hexaen-1-yl]-6-methoxyphenol; 2-methoxy-6-(all-trans-hexaprenyl)phenol

KEGG C05802; MetaCyc 2-HEXAPRENYL-6-METHOXYPHENOL, CPD-21770; ChEBI 1109; BiGG 2hp6mp

Formed in:
- S-Adenosyl-L-methionine + 2-Hexaprenyl-6-hydroxyphenol <=> S-Adenosyl-homocysteine + H+ + 2-Hexaprenyl-6-methoxyphenol (rxn03389, EC 2.1.1.-)
- H+ + 3-Hexaprenyl-4-hydroxy-5-methoxybenzoate => CO2 + 2-Hexaprenyl-6-methoxyphenol (rxn04680, EC 4.1.1.-)
Consumed in:
- O2 + 2-Hexaprenyl-6-methoxyphenol => H2O + 2-Hexaprenyl-6-methoxy-1,4-benzoquinone (rxn03390, EC 1.14.13.-)
- NADPH + O2 + H+ + 2-Hexaprenyl-6-methoxyphenol => H2O + NADP + 2-methoxy-6-all trans-hexaprenyl-2-methoxy-1,4-benzoquinol (rxn26734, EC 1.14.13.-)